# Oxytetracycline (JAN/USP/INN)
KEGG drug D00205
Also called: Oxytetracycline dihydrate; Terramycin (TN)

Properties
* Formula: C22H24N2O9. 2H2O
* Exact mass: 496.1693
* Mol weight: 496.46
* Source: Streptomyces rimosus

Efficacy
* Antibacterial, Protein biosynthesis inhibitor

Targets
* 30S ribosomal subunit

Pathways of the targets
* Ribosome (ko03010)

Interactions
* Drug interaction

Class
* Antibacterial
* DG01197  Tetracycline antibiotic

Classification
* Anatomical Therapeutic Chemical (ATC) classification > A ALIMENTARY TRACT AND METABOLISM > A01 STOMATOLOGICAL PREPARATIONS > A01A STOMATOLOGICAL PREPARATIONS > A01AB Antiinfectives and antiseptics for local oral treatment > A01AB25 Oxytetracycline
* Anatomical Therapeutic Chemical (ATC) classification > D DERMATOLOGICALS > D06 ANTIBIOTICS AND CHEMOTHERAPEUTICS FOR DERMATOLOGICAL USE > D06A ANTIBIOTICS FOR TOPICAL USE > D06AA Tetracycline and derivatives > D06AA03 Oxytetracycline
* Anatomical Therapeutic Chemical (ATC) classification > G GENITO URINARY SYSTEM AND SEX HORMONES > G01 GYNECOLOGICAL ANTIINFECTIVES AND ANTISEPTICS > G01A ANTIINFECTIVES AND ANTISEPTICS, EXCL. COMBINATIONS WITH CORTICOSTEROIDS > G01AA Antibiotics > G01AA07 Oxytetracycline
* Anatomical Therapeutic Chemical (ATC) classification > J ANTIINFECTIVES FOR SYSTEMIC USE > J01 ANTIBACTERIALS FOR SYSTEMIC USE > J01A TETRACYCLINES > J01AA Tetracyclines > J01AA06 Oxytetracycline
* Anatomical Therapeutic Chemical (ATC) classification > S SENSORY ORGANS > S01 OPHTHALMOLOGICALS > S01A ANTIINFECTIVES > S01AA Antibiotics > S01AA04 Oxytetracycline
* Risk category of Japanese OTC drugs > Second-class OTC drugs > Inorganic and organic chemicals > Oxytetracycline
* Drug groups > Antibacterial > DG01197  Tetracycline antibiotic > DG00397  Oxytetracycline
* Antimicrobials > Antibacterials > Protein biosynthesis inhibitor > Tetracycline

Comment
* ATC code: A01AB25 D06AA03 G01AA07 J01AA06 S01AA04
* Chemical structure group: DG00397
* Product (DG00397): D01596<JP>

Cross-references
* CAS: 6153-64-6
* PubChem: 7847273
* LigandBox: D00205
